Candidate Homo sapiens genes, from OCR of the figure and alias matching: KLK8, FANCE, CISH

Caption: Biosynthetic pathway of HNPs. PreproHNPs are cleaved cotranslationally into proHNPs. In the promyelocyte, most proHNPs are processed by a yet unidentified protease into mature cationic HNPs. HNPs are able to associate with the anionic proteoglycan serglycin, which aides in translocation to azurophil granules. In myelocytes and metamyelocytes, the electrically neutral proHNPs are not processed. This hinders association with serglycin and most proHNP is secreted into the bone marrow plasma, although a minor part is retained in specific granules. HNP, human neutrophil peptides.
Paper: ProHNPs are specific markers of normal myelopoiesis. F Emmertsen, et al. Blood Cancer J. 2014 Mar;4(3):e193. PMC3972697, F1
Pathway figure: Biosynthetic pathway of HNPs
